ajmaline and sarpagine biosynthesis (MetaCyc pathway; reactions matched in BKMS-react)

1. strictosidine + H2O = D-glucose + strictosidine aglycone
   enzyme: 3alpha(S)-strictosidine beta-glucosidase (EC 3.2.1.105); raucaffricine beta-glucosidase (EC 3.2.1.125)
   note: natural substrates
   ids: KEGG R03820; MetaCyc STRICTOSIDINE-BETA-GLUCOSIDASE-RXN; BRENDA BR15979
2. 10-deoxysarpagine + NADP+ = vellosimine + NADPH + H+
   enzyme: vellosimine dehydrogenase (EC 1.1.1.273)
   note: natural substrates
   ids: KEGG R05827; MetaCyc 1.1.1.273-RXN; BRENDA BR40502
3. 10-deoxysarpagine + reduced [NADPH-hemoprotein reductase] + dioxygen = sarpagine + oxidized [NADPH-hemoprotein reductase] + H2O
   enzyme: deoxysarpagine hydroxylase (EC 1.14.14.136)
   note: natural substrates, generic, protein
   ids: MetaCyc 1.14.13.91-RXN
4. 17-O-acetylnorajmaline + NADP+ = 1,2-dihydrovomilenine + NADPH + H+
   enzyme: 1,2-dihydrovomilenine reductase (EC 1.3.1.73)
   note: 1,2-dihydrovomilenine reductase; natural substrates
   ids: KEGG R05879; MetaCyc 1.3.1.73-RXN; BRENDA BR40540
5. 17-O-acetylnorajmaline + H2O = norajmaline + acetate
   enzyme: acetylajmaline esterase (EC 3.1.1.80)
   note: natural substrates
   ids: KEGG R05880; MetaCyc RXN-8220; BRENDA BR48752
6. 17-O-Acetylnorajmaline + S-Adenosyl-L-methionine <=> 17-O-Acetylajmaline + S-Adenosyl-L-homocysteine
   enzyme:  (EC 2.1.1); no enzyme assigned
   note: An enzyme system from cell suspension cultures of |FRAME: TAX-4060| catalyzes the NADPH/S-adenosyl-methionine-dependent conversion of the indolenine alkaloid |FRAME: VOMILENINE| into |FRAME: CPD-14751| |CITS: [Stockigt83]|.; natural substrates
   ids: MetaCyc RXN-8219
7. 17-O-acetylnorajmaline + NADP+ = (20alphaS)-19,20--dihydrovomilenine + NADPH + H+
   enzyme:  (EC 1.5.1)
   note: natural substrates
   ids: MetaCyc RXN-19994
8. acetyl-CoA + 16-epivellosimine = CoA + vinorine
   enzyme: vinorine synthase (EC 2.3.1.160)
   note: natural substrates
   ids: KEGG R05876; MetaCyc 2.3.1.160-RXN; BRENDA BR44010
9. UDP-glucose + vomilenine = UDP + raucaffricine
   enzyme: vomilenine glucosyltransferase (EC 2.4.1.219)
   note: natural substrates
   ids: KEGG R05882; MetaCyc 2.4.1.219-RXN; BRENDA BR44195
10. raucaffrinoline + NADP+ = perakine + NADPH + H+
   enzyme: perakine reductase (EC 1.1.1.317)
   note: natural substrates
   ids: MetaCyc RXN-12673; BRENDA BR49869
11. Norajmaline + S-Adenosyl-L-methionine <=> Ajmaline + S-Adenosyl-L-homocysteine
   enzyme: no enzyme assigned;  (EC 2.1.1.M48)
   note: enzyme not yet characterized; natural substrates
   ids: KEGG R05881; MetaCyc RXN-8221
12. vinorine + dioxygen + reduced [NADPH-hemoprotein reductase] = 21-epi-vomilenine + H2O + oxidized [NADPH-hemoprotein reductase]
   enzyme: vinorine hydroxylase (EC 1.14.14.104)
   note: natural substrates, generic, protein
   ids: MetaCyc 1.14.13.75-RXN
13. vomilenine + dioxygen + reduced [NADPH-hemoprotein reductase] = perakine + H2O + oxidized [NADPH-hemoprotein reductase]
   enzyme: vinorine hydroxylase (EC 1.14.14.104)
   note: natural substrates, generic, protein
   ids: MetaCyc RXN-19991
14. 19E-geissoschizine + reduced [NADPH-hemoprotein reductase] + dioxygen = polyneuridine aldehyde + oxidized [NADPH-hemoprotein reductase] + H2O
   enzyme:  (EC 1.14.19.M24)
   note: natural substrates, generic, polymer, protein
   ids: MetaCyc RXN-8224
15. 19E-geissoschizine + NADP+ = 4,21-dehydrogeissoschizine + NADPH
   enzyme: geissoschizine dehydrogenase (EC 1.3.1.36)
   note: natural substrates
   ids: MetaCyc GEISSOSCHIZINE-DEHYDROGENASE-RXN
16. strictosidine aglycone = cathenamine + H2O
   enzyme: no enzyme assigned
   note: natural substrates
   ids: MetaCyc RXN-8223
17. 1,2-dihydrovomilenine + NADP+ = vomilenine + NADPH + H+
   enzyme: vomilenine reductase (EC 1.5.1.32)
   note: natural substrates
   ids: KEGG R05878; MetaCyc 1.5.1.32-RXN; BRENDA BR40354
18. 17-O-acetylajmaline + H2O = ajmaline + acetate
   enzyme: acetylajmaline esterase (EC 3.1.1.80)
   note: natural substrates
   ids: KEGG R07513; MetaCyc RXN-8222; BRENDA BR48751
19. (20alphaS)-19,20--dihydrovomilenine + NADP+ = vomilenine + NADPH + H+
   enzyme:  (EC 1.3.1.M19)
   note: natural substrates
   ids: MetaCyc RXN-19993
20. 21-epi-vomilenine = vomilenine
   enzyme: no enzyme assigned
   note: natural substrates
   ids: MetaCyc RXN-19992
21. polyneuridine aldehyde + H2O = 16-epivellosimine + CO2 + methanol
   enzyme: polyneuridine-aldehyde esterase (EC 3.1.1.78)
   note: natural substrates, generic, polymer
   ids: KEGG R05825; MetaCyc 3.1.1.78-RXN; BRENDA BR47579
22. 4,21-Dehydrogeissoschizine <=> Cathenamine
   enzyme:  (EC SPONTANEOUS)
   note: spontaneous(following EC3.2.1.105 or R03820+R05844+R05845+R05824   reaction)   Ref:1. J Biol Chem. 2000;275(5):3051-3056; natural substrates
   ids: KEGG R05846; MetaCyc RXN-19979
23. 16-Epivellosimine <=> Vellosimine
   enzyme:  (EC SPONTANEOUS)
   note: spontaneous; natural substrates
   ids: KEGG R05826; MetaCyc RXN-8225
Gene names in square brackets are Swiss-Prot proteins with that EC number.